Organism: Homo sapiens
Source: HumanCyc (gene list; steps from MetaCyc)

Genes (1): MPI

The pathway described above is: D-mannose degradation

Identifier: MANNCAT-PWY-1
